Stil (MGI:MGI:107477)
Organism: Mus musculus
Type: Gene Ontology causal activity model

Annotated activities:
- Stil acts causally upstream of or within smoothened signaling pathway (occurs in embryo) [mutant phenotype: PMID 10385121]
- Stil acts causally upstream of or within centrosome duplication [mutant phenotype: PMID 22349705]
- Stil acts causally upstream of or within protein localization to centrosome [sequence orthology: PMID 22349705]
- Stil acts causally upstream of or within floor plate development [mutant phenotype: PMID 10385121]
- Stil acts causally upstream of or within multicellular organism growth [mutant phenotype: PMID 10385121]
- Stil acts causally upstream of or within embryonic axis specification (occurs in embryo) [mutant phenotype: PMID 10385121]
- Stil acts causally upstream of or within in utero embryonic development [mutant phenotype: PMID 10385121]
- Stil acts causally upstream of or within heart looping [mutant phenotype: PMID 10385121]
- Stil acts causally upstream of or within forebrain development (results in development of future prosencephalon) [mutant phenotype: PMID 10385121]
- Stil acts causally upstream of or within mitotic spindle checkpoint signaling [mutant phenotype: PMID 16024801]
- Stil acts causally upstream of or within determination of left/right symmetry [mutant phenotype: PMID 10385121]
- Stil acts causally upstream of or within non-motile cilium assembly (occurs in fibroblast) [mutant phenotype: PMID 22349705]
- Stil acts causally upstream of or within positive regulation of cyclin-dependent protein serine/threonine kinase activity [mutant phenotype: PMID 16024801]
- Stil acts causally upstream of or within notochord development (results in development of notochord) [mutant phenotype: PMID 10385121]
- Stil acts causally upstream of or within negative regulation of apoptotic process [mutant phenotype: PMID 10385121]
- Stil acts causally upstream of or within mitotic spindle organization [sequence orthology: PMID 22349705]
- Stil acts causally upstream of or within neural tube closure [mutant phenotype: PMID 10385121]
- Stil acts causally upstream of or within neural tube development (results in development of neural tube) [mutant phenotype: PMID 10385121]
- Stil has protein binding [physical interaction: PMID 16024801]
Other statements:
- Stil (located in centriole) [sequence orthology: PMID 22349705]
- Stil (located in centrosome) [sequence orthology: PMID 22349705]
- Stil (located in cytoplasm) [sequence orthology: PMID 22349705]